Pathway figure: miRNA-mediated regulation of BCSCs via targeting the Notch signaling pathway
Paper: MicroRNA regulation of cancer stem cells in the pathogenesis of breast cancer. Tong Niu, et al. Cancer Cell Int. 2021;21:31. PMC7792222, F3
Automatic matches of the figure's words to Homo sapiens gene names (unchecked): NOTCH2, NOTCH4, NOTCH1, NOTCH3, DLL1, CSHL1

Caption: miRNA-mediated regulation of BCSCs via targeting the Notch signaling pathway. The Notch signaling pathway is activated when Notch ligands on one cell interact with Notch receptors on an adjacent cell, resulting in the two consecutive cleavages of Notch receptors by ADAMs and γ-secretase, and the release of Notch receptor intracellular domain NICD into the cytoplasm. The released NICD is translocated into the nucleus and binds to CSL to initiate the Notch target genes’ expression. The immediate targets of related miRNAs are marked
